Type: synthetic organic

Targets:
1. salt inducible kinase 2 [SIK2] (inhibitor, inhibition; pIC50 8.0-11.0; human)
2. SIK family kinase 3 [SIK3] (inhibitor, inhibition; pIC50 8.0-11.0; human)

Ligand: GLPG3970